PTGER3: pathway-derived functional interactions
Reactome functional interaction network. Organism: Homo sapiens.

- PTGER3 is functionally linked, without direction, to [same complex, shared input] GNAI1, GNAI2, GNAI3, GNAT3, GNB1, GNG2.
- PTGER3 is inhibited by (-) [inhibition] GPSM1, GPSM3.